Myopia development: multifactorial interplay, molecular mechanisms and possible strategies
Myopia development: multifactorial interplay, molecular mechanisms and possible strategies. Lihong Huang, et al. Front Med (Lausanne). 2025;12(NA). PMC12417417, F1

Key pathways in myopia development integrates four interconnected mechanisms: (1) Dopamine pathway: Light-stimulated retinal dopamine activates scleral D2 receptors, suppressing cAMP-PKA signaling → ↓MMP-2 transcription/activity → inhibits ECM degradation → restrains axial elongation. Wnt/β-Catenin Pathway: Wnt ligands bind Frizzled receptors, stabilizing β-catenin for nuclear translocation → ↑fibroblast migration + ↓collagen I synthesis → promotes scleral thinning. (2) Hypoxia-HIF-1α axis: Choroidal hypoperfusion stabilizes HIF-1α → ↑VEGF (angiogenesis) + ↑MMP-2 → exacerbates scleral ECM degradation. (3) TGF-β signaling: Core mechanism: TGF-β binding activates receptor Smads (R-Smads: Smad2/3), which complex with Co-Smad4 → nuclear translocation → ↑collagen I/III synthesis to counteract ECM loss. (4) Crosstalk with Wnt: β-catenin physically interacts with Smad4 → enhances transcription of profibrotic genes. Wnt-induced GSK3β inhibition stabilizes R-Smads, potentiating TGF-β signaling. Crosstalk with hypoxia: HIF-1α binds Smad7 promoter → ↑Smad7 → inhibits R-Smad phosphorylation → suppresses TGF-β-mediated collagen production → synergizes with MMP-2-driven ECM degradation

Candidate Homo sapiens genes, from OCR of the figure and alias matching: VIP, TH, CTNNB1
